restrictinol + glycine + H(+) = restricticin + H2O
Rhea reaction RHEA:81535

Left side:
- restrictinol: CHEBI:231923; formula C17H28O3, charge 0; SMILES CCC/C=C/C=C/C=C(\C)[C@@H]1OC[C@H](C)[C@H](OC)[C@H]1O
- glycine [glycine zwitterion]: CHEBI:57305; formula C2H5NO2, charge 0; SMILES [NH3+]CC(=O)[O-]
- H(+) [hydron]: CHEBI:15378; formula H, charge 1; SMILES [H+]
Right side:
- restricticin: CHEBI:231924; formula C19H32NO4, charge 1; SMILES CCC/C=C/C=C/C=C(\C)[C@@H]1OC[C@H](C)[C@H](OC)[C@H]1OC(=O)C[NH3+]
- H2O [water]: CHEBI:15377; formula H2O, charge 0; SMILES O
Reaction SMILES (left to right): CCC/C=C/C=C/C=C(\C)[C@@H]1OC[C@H](C)[C@H](OC)[C@H]1O.[NH3+]CC(=O)[O-].[H+]>>CCC/C=C/C=C/C=C(\C)[C@@H]1OC[C@H](C)[C@H](OC)[C@H]1OC(=O)C[NH3+].[H]O[H]
Status: approved, chemically balanced.

Enzymes curated in Swiss-Prot (2 proteins, 2 organisms):
- Aspergillus nomiae NRRL (strain ATCC 15546 / NRRL 13137 / CBS 260.88 / M93): rstn8, Nonribosomal peptide synthetase rstn8 (A0A0L1JF11; physiological direction left-to-right; experimental; PMID:33857369)
- Aspergillus sclerotiorum: resC, Nonribosomal peptide synthetase resC (P0DXV3; physiological direction left-to-right; curator inference; PMID:39105744)

Literature: PMID:33857369
